Compound: 12-Ethyl-8-isobutyl-3-vinylbacteriochlorophyllide d
KEGG compound C21429

Properties:
- Formula: C36H38MgN4O3
- Exact mass: 598.2794
- Mol weight: 599.02

Reactions:
- 12-Ethyl-8-propyl-3-vinylbacteriochlorophyllide d + S-Adenosyl-L-methionine <=> 12-Ethyl-8-isobutyl-3-vinylbacteriochlorophyllide d + S-Adenosyl-L-homocysteine (R11509, EC 2.1.1.332)
- 12-Ethyl-8-isobutyl-3-vinylbacteriochlorophyllide d + H2O <=> 12-Ethyl-8-isobutylbacteriochlorophyllide d (R11513, EC 4.2.1.169)

Pathways:
- Porphyrin metabolism (map00860)
- Biosynthesis of secondary metabolites (map01110)

Cross-references:
- PubChem: 329728052
